Drug: Mepolizumab (USAN/INN)
KEGG drug D04923
Also called: Mepolizumab (genetical recombination) (JAN); Nucala (TN)

[Properties]
  Type: Monoclonal antibody

[Efficacy]
  Antiasthmatic, Anti-IL-5 antibody

[Diseases]
  Asthma, eosinophilic phenotype

[Targets]
  IL5

[Pathways of the targets]
  Cytokine-cytokine receptor interaction (hsa04060)
  JAK-STAT signaling pathway (hsa04630)
  Hematopoietic cell lineage (hsa04640)
  IL-17 signaling pathway (hsa04657)
  Th1 and Th2 cell differentiation (hsa04658)
  T cell receptor signaling pathway (hsa04660)
  Asthma (hsa05310)

[Class]
  Immunological agent
  DG02019  Interleukin inhibitor

[Classification]
  Anatomical Therapeutic Chemical (ATC) classification > R RESPIRATORY SYSTEM > R03 DRUGS FOR OBSTRUCTIVE AIRWAY DISEASES > R03D OTHER SYSTEMIC DRUGS FOR OBSTRUCTIVE AIRWAY DISEASES > R03DX Other systemic drugs for obstructive airway diseases > R03DX09 Mepolizumab
  USP drug classification > Respiratory Tract/Pulmonary Agents > Respiratory Tract Agents, Other > Immunomodulators > Mepolizumab
  Therapeutic category of drugs in Japan > 2  Agents affecting individual organs > 22  Respiratory organ agents > 229  Miscellaneous > 2290  Miscellaneous
  Drug groups > Immunological agent > DG02019  Interleukin inhibitor
  Drug classes > Immunological agent > DG02019  Interleukin inhibitor
  Target-based classification of drugs > Signaling molecules and receptors > Cytokines > Interleukins > IL5
  New drug approvals in the USA [br08319.html] > New molecular entities and new therapeutic biological products
  New drug approvals in Europe [br08329.html] > European public assessment reports (EPAR) authorised medicine
  New drug approvals in Japan [br08318.html] > Drugs with new active ingredients
  New drug approvals in the USA, Europe and Japan [br08328.html] > Approval dates by FDA, EMA and PMDA

[Comment]
  Therapeutic category: 2290
  ATC code: R03DX09
  Product: D04923<JP/US>

[Cross-references]
  CAS: 196078-29-2
  PubChem: 47206675
